Reaction: 2-Acyl-sn-glycero-3-phosphoethanolamine tetradec-7-enoyl + H2O = sn-glycero-3-phosphoethanolamine + tetradecenoic acid
Not balanced or not checked.

The same reaction in each source database:
- ModelSEED: H2O + 2-Acyl-sn-glycero-3-phosphoethanolamine tetradec-7-enoyl = H+ + Glycerophosphoethanolamine + tetradecenoate

Names: Lysophospholipase L2 (2-acylglycerophosphoethanolamine, n-C14:1); LPLIPAL2E141; lysophospholipase
EC numbers: 3.1.1.5 (lysophospholipase)
Source identifiers: ModelSEED rxn08840
MetaNetX MNXR135882
